Cysteine Metabolism in Salmonella enterica subsp. enterica serovar Typhimurium str. LT2
Subsystem of OptFlux repository model iRR1083, a genome-scale metabolic model of Salmonella enterica subsp. enterica serovar Typhimurium str. LT2. It holds 13 reactions and 15 genes.

1. D cysteine desulfhydrase
   D Cysteine + H2O → H + Hydrogen sulfide + Ammonium + Pyruvate  (cytosol)
   Genes: yedO

2. cysteine synthase, EC 4.2.99.8
   O Acetyl L serine + Hydrogen sulfide → Acetate + L Cysteine  (cytosol)
   Genes: cysM or cysK

3. Cysteinyl tRNA synthetase, EC 6.1.1.16
   ATP + L Cysteine + tRNA Cys HOX → AMP + L Cysteinyl tRNA Cys + Diphosphate  (cytosol)
   Genes: cysS

4. S sulfo L cysteine sulfite lyase
   2 Reduced glutathione + S Sulfo L cysteine ⇌ L Cysteine + Oxidized glutathione + H + Sulfite  (cytosol)

5. Tryptophanase L cysteine, EC 4.1.99.1
   L Cysteine + H2O → H + Hydrogen sulfide + Ammonium + Pyruvate  (cytosol)
   Genes: metC

6. sulfite reductase NADPH2
   4 H + 3 Nicotinamide adenine dinucleotide phosphate reduced + Sulfite → 3 H2O + Hydrogen sulfide + 3 NADP+  (cytosol)
   Genes: cysI and cysJ

7. sulfite reductase NADH
   4 H + 3 Nicotinamide adenine dinucleotide reduced + Sulfite → 3 H2O + Hydrogen sulfide + 3 NAD+  (cytosol)
   Genes: asrA and asrB and asrC

8. sulfate adenylyltransferase, EC 2.7.7.4
   ATP + GTP + H2O + Sulfate → Adenosine 5 phosphosulfate + GDP + Phosphate + Diphosphate  (cytosol)
   Genes: cysN and cysD

9. adenylyl sulfate kinase, EC 2.7.1.25
   Adenosine 5 phosphosulfate + ATP → ADP + H + 3 Phosphoadenylyl sulfate  (cytosol)
   Genes: cysC

10. phosphoadenylyl sulfate reductase thioredoxin, EC 1.8.4.8
   3 Phosphoadenylyl sulfate + Reduced thioredoxin → 2 H + Adenosine 3 5 bisphosphate + Sulfite + Oxidized thioredoxin  (cytosol)
   Genes: cysH

11. 3 5 bisphosphate nucleotidase, EC 3.1.3.7
   H2O + Adenosine 3 5 bisphosphate → AMP + Phosphate  (cytosol)

12. serine O acetyltransferase, EC 2.3.1.30
   Acetyl CoA + L Serine ⇌ O Acetyl L serine + CoA  (cytosol)
   Genes: cysE

13. O acetyl L serine sulfhydrylase, EC 2.5.1.47
   O Acetyl L serine + Thiosulfate → Acetate + S Sulfo L cysteine  (cytosol)
   Genes: cysM